beta-apo-4'-carotenal oxygenase
KEGG ortholog K17819
Symbol: carD
EC: 1.2.1.82

[Reactions catalysed]
  4'-Apo-beta,psi-caroten-4'-al + NAD+ + H2O <=> Neurosporaxanthin + NADH + H+ (R09783)

[Pathways]
  Carotenoid biosynthesis (map00906)
  Metabolic pathways (map01100)
  Biosynthesis of secondary metabolites (map01110)

[Modules]
  Neurosporaxanthin biosynthesis, fungi, lycopene => neurosporaxanthin (M01042)

[Functional classification]
  Enzymes > 1. Oxidoreductases > 1.2  Acting on the aldehyde or oxo group of donors > 1.2.1  With NAD+ or NADP+ as acceptor > 1.2.1.82  beta-apo-4'-carotenal dehydrogenase

[References]
  Estrada AF et al. The ylo-1 gene encodes an aldehyde dehydrogenase responsible for the last reaction in the Neurospora carotenoid pathway. Mol Microbiol 69:1207-20 (2008) doi:10.1111/j.1365-2958.2008.06349.x
  Diaz-Sanchez V et al. The gene carD encodes the aldehyde dehydrogenase responsible for neurosporaxanthin biosynthesis in Fusarium fujikuroi. FEBS J 278:3164-76 (2011) doi:10.1111/j.1742-4658.2011.08242.x
